# dimethylglycine oxidase
EC 1.5.3.10
Class: Oxidoreductases > Acting on the CH-NH group of donors > With oxygen as acceptor
Systematic name: N,N-dimethylglycine,5,6,7,8-tetrahydrofolate:oxygen oxidoreductase (demethylating,5,10-methylenetetrahydrofolate-forming)
Also called: dmg (gene name); N,N-dimethylglycine:oxygen oxidoreductase (demethylating)

[Reaction]
- N,N-dimethylglycine + 5,6,7,8-tetrahydrofolate + O2 = sarcosine + 5,10-methylenetetrahydrofolate + H2O2

[Reactions in KEGG]
- N,N-Dimethylglycine + Tetrahydrofolate + Oxygen <=> Sarcosine + 5,10-Methylenetetrahydrofolate + Hydrogen peroxide (R01564)

[Substrates]
- N,N-dimethylglycine; 5,6,7,8-tetrahydrofolate; O2

[Products]
- sarcosine; 5,10-methylenetetrahydrofolate; H2O2

[Pathways]
- Glycine, serine and threonine metabolism (map00260)
- One carbon pool by folate (map00670)
- Metabolic pathways (map01100)

[Comment]
- A flavoprotein (FAD). The enzyme, characterized from the bacterium Arthrobacter globiformis, contains two active sites connected by a large "reaction chamber". An imine intermediate is transferred between the sites, eliminating the production of toxic formaldehyde. In the absence of folate the enzyme does form formaldehyde. Does not oxidize sarcosine. cf. EC 1.5.8.4, dimethylglycine dehydrogenase.

[Orthologs]
- dimethylglycine oxidase (dmg, K00309)

[History]
- EC 1.5.3.10 created 1992, modified 2022

[References]
- Mori N et al. Purification and properties of dimethylglycine oxidase from Cylindrocarpon didymum M-1. Agric Biol Chem 44:1383-1389 (1980)
- Meskys R et al. Organization of the genes involved in dimethylglycine and sarcosine degradation in Arthrobacter spp.: implications for glycine betaine catabolism. Eur J Biochem 268:3390-8 (2001) PMID:11422368
- Basran J et al. Mechanistic aspects of the covalent flavoprotein dimethylglycine oxidase of Arthrobacter globiformis studied by stopped-flow spectrophotometry. Biochemistry 41:4733-43 (2002) PMID:11926836
- Leys D et al. Channelling and formation of 'active' formaldehyde in dimethylglycine oxidase. EMBO J 22:4038-48 (2003) PMID:12912903
- Basran J et al. Mechanism of FAD reduction and role of active site residues His-225 and Tyr-259 in Arthrobacter globiformis dimethylglycine oxidase: analysis of mutant structure and catalytic function. Biochemistry 45:11151-61 (2006) PMID:16964976
- Tralau T et al. An internal reaction chamber in dimethylglycine oxidase provides efficient protection from exposure to toxic formaldehyde. J Biol Chem 284:17826-34 (2009) PMID:19369258
- Casaite V et al. Studies of dimethylglycine oxidase isoenzymes in Arthrobacter globiformis cells. Curr Microbiol 62:1267-73 (2011) PMID:21188587
